Organism: Homo sapiens
Source: DisGeNet, disease

Members (3):
- AMT, GCSH, GLDC

Category: Hyperglycinemia, Nonketotic, Type II